perfluorodecanesulfonic acid
Homo sapiens, Comparative Toxicogenomics Database, MeSH C000720114

Perfluorodecanesulfonic acid results in increased expression of mRNA:
- AGXT2, APP, CIAO2A, CIDEC, COMT, CRP, CXCL1, CYP2A6, CYP3A4, CYP4A11, CYP7A1, DSG2, EEF1G, FAH, FGB, FGFR2, FGG, FMO5, GCLM, GGH, GSTA2, GSTA5, HADHA, HMGCS2, HP, IGFBP1, MLLT11, PLIN2, POR, SAA1, SERPINE1, SLC10A1, SLC1A2, SLC22A1, SLC27A2, SULT1B1, TNFSF10, TRIB3, UGT2B7 (PMID 33772556)

Perfluorodecanesulfonic acid results in decreased activity of protein:
- HSD11B2 (PMID 36878351)

Interactions in context:
- CD36 protein results in increased uptake of perfluorodecanesulfonic acid (PMID 35380827)

Effects on cell and tissue processes:
- perfluorodecanesulfonic acid results in decreased cellular metabolic process, in Retinal Pigment Epithelium, Cell Line, Transformed (PMID 35380827)
